MNXR165930: cysteine-S-conjugate beta-lyase

Reaction: pyruvate (MNXM23) + a thiol (MNXM54) + NH4(+) (MNXM729302) = an S-substituted L-cysteine (MNXM726959) + H2O (WATER)
Not balanced or not checked.
EC numbers: 4.4.1.13 (cysteine-S-conjugate beta-lyase)

The same reaction in each source database:
- Rhea 18121: an S-substituted L-cysteine + H2O = a thiol + pyruvate + NH4(+)
